Reaction: H(+) (MNXM1) [side 1] + ADP (MNXM40333) [side 1] + Ni(2+) (MNXM731950) [side 2] + phosphate (MNXM9) [side 1] = ATP (MNXM3) [side 1] + Ni(2+) (MNXM731950) [side 1] + H2O (WATER) [side 1]
Mass and charge balanced. Transport between compartments.

The same reaction in each source database:
- BiGG: ADP C10H12N5O10P2 [cytosol] + H+ [cytosol] + Phosphate [cytosol] + Nickel [periplasm] = ATP C10H12N5O13P3 [cytosol] + H2O H2O [cytosol] + Nickel [cytosol]
- ModelSEED: H2O [inside] + ATP [inside] + Ni2+ [inside] = ADP [inside] + Phosphate [inside] + H+ [inside] + Ni2+ [outside]

Names: Nickle (Ni+2) ABC transporter (periplasm); NI2abcpp; Nickle (Ni+2) ABC transporter
EC numbers: 3.6.3.24 (Transferred entry: 7.2.2.11)
Source identifiers: BiGG NI2abcpp, ModelSEED rxn08989
MetaNetX MNXR101955
